Pathway: L-homocysteine biosynthesis
Organism: Gloeothece citriformis (strain PCC 7424) (Cyanothece sp. (strain PCC 7424))

Class: Amino-acid biosynthesis

Sub-pathway: L-homocysteine from S-adenosyl-L-homocysteine
Step 1 of 1: Adenosylhomocysteinase, gene ahcY (PCC7424_4381), UniProt B7K8X6, EC 3.13.2.1
  S-adenosyl-L-homocysteine + H2O = L-homocysteine + adenosine [RHEA:21708]
  Cofactors: NAD(+)
  Location: Cytoplasm
  Evidence for the pathway: by sequence model
